Regulated entity: PAK3
Type: protein
Organism: Homo sapiens
Identifier: O75914
Protein name: Serine/threonine-protein kinase PAK 3

Curated causal relations that act on it:
PAK3 (Serine/threonine-protein kinase PAK 3) up-regulates the activity of PAK3 by phosphorylation at Ser154 (VNNQKYMsFTSGDKS).
  Evidence (PMID 11278486; in vitro): Both in vivo and in vitro analyses demonstrate that, although most phosphorylation events in the PAK N-terminal regulatory domain play no direct role in activation, a phosphorylation of alphaPAK serine 144 or betaPAK serine 139, which lie in the kinase inhibitory domain, significantly contribute to activation.